Glycosaminoglycan biosynthesis - heparan sulfate
Source: KEGG, through Pathway Commons. Organism: Homo sapiens.
Linked maps: Glycosaminoglycan biosynthesis - chondroitin sulfate; Glycosaminoglycan degradation
Genes (7): B3GALT6, B3GAT2, B4GALT7, EXT1, EXTL1, XYLT1, XYLT2
Small molecules (14): Gal-Gal-Xyl-Ser (linker glycan); Gal-Xyl-Ser (linker glycan); Protein serine; UDP; UDP-D-galactose; UDP-N-acetyl-alpha-D-glucosamine; UDP-alpha-D-galactose; UDP-alpha-D-glucuronic acid; UDP-alpha-D-xylose; alpha-D-GlcNAc-(1->4)-beta-D-GlcA-(1->4)-alpha-D-GlcNAc-(1->4)-beta-D-GlcA-(1->3)-beta-D-Gal-(1->3)-beta-D-Gal-(1->4)-beta-D-Xyl-(1->3)-L-Ser; alpha-N-Acetyl-D-glucosaminyl-(1->4)-beta-D-glucuronosyl-(1->3)-beta-D-galactosyl-(1->3)-beta-D-galactosyl-(1->4)-beta-D-xylosylproteoglycan; beta-D-GlcpA-(1->3)-beta-D-Galp-(1->3)-beta-D-Galp-(1->4)-beta-D-Xylp; beta-D-xylose; GlcA-GlcNAc-GlcA-Gal-Gal-Xyl-Ser (heparan chain)
These relations were computed from reaction records, so a cited paper may support only one of the underlying steps.

Relations between its molecules:
B3GALT6 catalyses a step that precedes the step catalysed by B3GAT2 [PMID 9506957, 10783264, 11551958, 12512856, 12522689]; EXT1, EXTL1.
B3GAT2 catalyses a step that precedes the step catalysed by EXT1, EXTL1.
B4GALT7 catalyses a step that precedes the step catalysed by B3GALT6 [PMID 1073568, 10438455, 11551958, 12512856]; EXT1, EXTL1.
EXT1 catalyses a step that precedes the step catalysed by B3GAT2; EXTL1 [PMID 7550340, 8782816, 9037597, 9473480, 9479495, 9620772 and 5 more].
EXTL1 catalyses a step that precedes the step catalysed by EXT1 [PMID 7550340, 8782816, 9037597, 9473480, 9479495, 9620772 and 5 more].
Each of XYLT1, XYLT2 catalyses a step that precedes the step catalysed by B4GALT7, EXT1, EXTL1.
Each of UDP-D-galactose, UDP-alpha-D-galactose is consumed under control of B3GALT6, B4GALT7.
Each of UDP-alpha-D-xylose, Protein serine is consumed under control of XYLT1, XYLT2.
Each of UDP-N-acetyl-alpha-D-glucosamine, alpha-D-GlcNAc-(1->4)-beta-D-GlcA-(1->4)-alpha-D-GlcNAc-(1->4)-beta-D-GlcA-(1->3)-beta-D-Gal-(1->3)-beta-D-Gal-(1->4)-beta-D-Xyl-(1->3)-L-Ser is consumed under control of EXTL1.
UDP-alpha-D-glucuronic acid is consumed under control of B3GAT2, EXT1.
Each of GlcA-GlcNAc-GlcA-Gal-Gal-Xyl-Ser (heparan chain), UDP is consumed under control of EXT1, EXTL1.
Gal-Xyl-Ser (linker glycan) is consumed under control of B3GALT6.
beta-D-xylose is consumed under control of B4GALT7.
Gal-Gal-Xyl-Ser (linker glycan) is consumed under control of B3GAT2.
alpha-N-Acetyl-D-glucosaminyl-(1->4)-beta-D-glucuronosyl-(1->3)-beta-D-galactosyl-(1->3)-beta-D-galactosyl-(1->4)-beta-D-xylosylproteoglycan is consumed under control of EXT1 [PMID 9620772, 9756849].
Each of UDP-D-galactose, UDP-alpha-D-galactose is used to produce Gal-Gal-Xyl-Ser (linker glycan), Gal-Xyl-Ser (linker glycan), UDP.
Each of UDP-alpha-D-xylose, Protein serine is used to produce UDP, beta-D-xylose.
UDP-N-acetyl-alpha-D-glucosamine is used to produce UDP, alpha-D-GlcNAc-(1->4)-beta-D-GlcA-(1->4)-alpha-D-GlcNAc-(1->4)-beta-D-GlcA-(1->3)-beta-D-Gal-(1->3)-beta-D-Gal-(1->4)-beta-D-Xyl-(1->3)-L-Ser.
UDP-alpha-D-glucuronic acid is used to produce UDP, beta-D-GlcpA-(1->3)-beta-D-Galp-(1->3)-beta-D-Galp-(1->4)-beta-D-Xylp, GlcA-GlcNAc-GlcA-Gal-Gal-Xyl-Ser (heparan chain).
GlcA-GlcNAc-GlcA-Gal-Gal-Xyl-Ser (heparan chain) is used to produce UDP, UDP-alpha-D-glucuronic acid, alpha-D-GlcNAc-(1->4)-beta-D-GlcA-(1->4)-alpha-D-GlcNAc-(1->4)-beta-D-GlcA-(1->3)-beta-D-Gal-(1->3)-beta-D-Gal-(1->4)-beta-D-Xyl-(1->3)-L-Ser, alpha-N-Acetyl-D-glucosaminyl-(1->4)-beta-D-glucuronosyl-(1->3)-beta-D-galactosyl-(1->3)-beta-D-galactosyl-(1->4)-beta-D-xylosylproteoglycan.
UDP is used to produce UDP-N-acetyl-alpha-D-glucosamine, UDP-alpha-D-glucuronic acid, alpha-N-Acetyl-D-glucosaminyl-(1->4)-beta-D-glucuronosyl-(1->3)-beta-D-galactosyl-(1->3)-beta-D-galactosyl-(1->4)-beta-D-xylosylproteoglycan, GlcA-GlcNAc-GlcA-Gal-Gal-Xyl-Ser (heparan chain).
Gal-Xyl-Ser (linker glycan) is used to produce Gal-Gal-Xyl-Ser (linker glycan), UDP.
beta-D-xylose is used to produce Gal-Xyl-Ser (linker glycan), UDP.
Gal-Gal-Xyl-Ser (linker glycan) is used to produce UDP, beta-D-GlcpA-(1->3)-beta-D-Galp-(1->3)-beta-D-Galp-(1->4)-beta-D-Xylp.
alpha-D-GlcNAc-(1->4)-beta-D-GlcA-(1->4)-alpha-D-GlcNAc-(1->4)-beta-D-GlcA-(1->3)-beta-D-Gal-(1->3)-beta-D-Gal-(1->4)-beta-D-Xyl-(1->3)-L-Ser is used to produce UDP-N-acetyl-alpha-D-glucosamine, GlcA-GlcNAc-GlcA-Gal-Gal-Xyl-Ser (heparan chain).
alpha-N-Acetyl-D-glucosaminyl-(1->4)-beta-D-glucuronosyl-(1->3)-beta-D-galactosyl-(1->3)-beta-D-galactosyl-(1->4)-beta-D-xylosylproteoglycan is used to produce UDP, GlcA-GlcNAc-GlcA-Gal-Gal-Xyl-Ser (heparan chain).
B3GALT6 controls production of Gal-Gal-Xyl-Ser (linker glycan), UDP.
B3GAT2 controls production of UDP, beta-D-GlcpA-(1->3)-beta-D-Galp-(1->3)-beta-D-Galp-(1->4)-beta-D-Xylp.
B4GALT7 controls production of Gal-Xyl-Ser (linker glycan), UDP.
EXT1 controls production of UDP, UDP-alpha-D-glucuronic acid, alpha-N-Acetyl-D-glucosaminyl-(1->4)-beta-D-glucuronosyl-(1->3)-beta-D-galactosyl-(1->3)-beta-D-galactosyl-(1->4)-beta-D-xylosylproteoglycan, GlcA-GlcNAc-GlcA-Gal-Gal-Xyl-Ser (heparan chain).
EXTL1 controls production of UDP, UDP-N-acetyl-alpha-D-glucosamine, alpha-D-GlcNAc-(1->4)-beta-D-GlcA-(1->4)-alpha-D-GlcNAc-(1->4)-beta-D-GlcA-(1->3)-beta-D-Gal-(1->3)-beta-D-Gal-(1->4)-beta-D-Xyl-(1->3)-L-Ser, GlcA-GlcNAc-GlcA-Gal-Gal-Xyl-Ser (heparan chain).
Each of XYLT1, XYLT2 controls production of UDP, beta-D-xylose.
UDP-D-galactose reacts with Gal-Xyl-Ser (linker glycan), UDP-alpha-D-galactose, beta-D-xylose.
UDP-alpha-D-xylose reacts with Protein serine.
UDP-N-acetyl-alpha-D-glucosamine reacts with GlcA-GlcNAc-GlcA-Gal-Gal-Xyl-Ser (heparan chain).
UDP-alpha-D-glucuronic acid reacts with Gal-Gal-Xyl-Ser (linker glycan), alpha-N-Acetyl-D-glucosaminyl-(1->4)-beta-D-glucuronosyl-(1->3)-beta-D-galactosyl-(1->3)-beta-D-galactosyl-(1->4)-beta-D-xylosylproteoglycan.
GlcA-GlcNAc-GlcA-Gal-Gal-Xyl-Ser (heparan chain) reacts with UDP.
UDP reacts with alpha-D-GlcNAc-(1->4)-beta-D-GlcA-(1->4)-alpha-D-GlcNAc-(1->4)-beta-D-GlcA-(1->3)-beta-D-Gal-(1->3)-beta-D-Gal-(1->4)-beta-D-Xyl-(1->3)-L-Ser.
Each of Gal-Xyl-Ser (linker glycan), beta-D-xylose reacts with UDP-alpha-D-galactose.